Cyclin D/cyclin-dependent kinase (CDK)4/6/retinoblastoma (Rb) Pathway and the cell cycle
Targeting the cyclin-dependent kinases (CDK) 4/6 in estrogen receptor-positive breast cancers. Richard S. Finn, et al. Breast Cancer Res. 2016;18:17. PMC4746893, F1

The cyclin D/cyclin-dependent kinase (CDK)4/6/retinoblastoma (Rb) Pathway and the cell cycle. The mammalian cell cycle is tightly regulated. In the context of breast cancer, both steroid and peptide growth factors drive proliferation through cyclin D/CDK4/6 activation. This results in the hyper-phosporylation of pRb as G1 progresses. When retinoblastoma protein (pRb) is hyper-phosphorylated, the transcription factor E2F is released and the cell cycle progresses through S phase. Small molecule kinase inhibitors of CDK4/6 aim to block the hyper-phosphorylation of pRb inducing a G1 arrest and preventing proliferation. ER estrogen receptor

Possible Homo sapiens genes, matched automatically to the figure's text: CCND1, CDK2, CDK6, CDK4, CDK1
